# probable 3-hydroxyacyl-CoA dehydrogenase (PA1737); also called fadB

Organism: Pseudomonas aeruginosa PAO1
Location: Cytoplasmic
General function: metabolic process, oxidation-reduction process, fatty acid metabolic process
Specific function: oxidoreductase activity, acting on the CH-OH group of donors, NAD or NADP as acceptor, coenzyme binding, oxidoreductase activity, catalytic activity, 3-hydroxyacyl-CoA dehydrogenase activity

## Reactions
L-3-HYDROXYACYL-COA + NAD+ => 3-KETOACYL-COA + NADH + Hydrogen ion
Long-Chain-3S-Hydroxyacyl-CoAs + NAD+ => Long-Chain-oxoacyl-CoAs + NADH + Hydrogen ion
D-3-HYDROXYACYL-COA + NAD+ => 3-KETOACYL-COA + NADH + Hydrogen ion
Long-Chain-3S-Hydroxyacyl-CoAs => Long-Chain-Trans-23-Dehydroacyl-CoA + Water

## Gene Ontology
Function: oxidoreductase activity, acting on the CH-OH group of donors, NAD or NADP as acceptor; coenzyme binding; oxidoreductase activity; catalytic activity; 3-hydroxyacyl-CoA dehydrogenase activity
Process: metabolic process; oxidation-reduction process; fatty acid metabolic process